# The Peroxisomal Pore-forming Pex11 (Pex11) Family (TC 1.A.101)

Transporter Classification Database family. Class 1: Channels/Pores; subclass 1.A: α-Type Channels. Superfamily: Peroxisomal Peroxin (Pex) Superfamily. 33 transport systems.

1.A.101.1.1  Pex11 of 236 aas and possibly 3 TMSs (Mindthoff et al. 2015).
Example: Pex11 of Saccharomyces cerevisiae
Protein: PEX11 (Q12462) - Peroxisomal membrane protein PMP27 - Saccharomyces cerevisiae (strain ATCC 204508 / S288c) (Baker's yeast) - 3 TMS - Peroxisome membrane / Peripheral membrane protein

1.A.101.1.2  Pex11 of 247 aas.
Example: Pex11 of Homo sapiens
Protein: PEX11A (O75192) - Peroxisomal membrane protein 11A - Homo sapiens (Human) - 1 TMS - Peroxisome membrane / Multi-pass membrane protein

1.A.101.1.3  Pex11 of 248 aas
Example: Pex11 of Arabidopsis thaliana
Protein: PEX11A (Q9FZF1) - Peroxisomal membrane protein 11A - Arabidopsis thaliana (Mouse-ear cress) - 3 TMS - Peroxisome membrane / Multi-pass membrane protein
PMIDs: 11130712, 16636080, 17220199

1.A.101.1.4  Pex11 of 222 aas
Example: Pex11 of Leishmainia major
Protein: LMJF_28_2260 (Q4Q838) - Putative glycosomal membrane protein - Leishmania major - 5 TMS

1.A.101.1.5  Pex11 of 234 aas
Example: Pex 11 of Drosophila melanogaster (Fruit fly)
Protein: Pex11c (Q8MZ03) - CG13827, isoform A - Drosophila melanogaster (Fruit fly) - 3 TMS

1.A.101.1.6  Pex11C-like protein of 199 aas
Example: Pex11C-like protein of Mombyx mori
Protein: H9JVP8 - Uncharacterized protein - Bombyx mori (Silk moth) - 4 TMS

1.A.101.1.7  Uncharacterized glycosomal protein of 220 aas
Example: UP of Leishmania major
Protein: LMJF_24_0150 (Q4QAW6) - Glycosomal membrane like protein - Leishmania major - 5 TMS

1.A.101.1.8  
Protein: KAN0678233.1

1.A.101.2.1  Putative Pex11 of 355 aas
Example: Pex11 homologue of Aspergillus niger
Substrates: cation
Protein: A2QK30 - Aspergillus niger contig An04c0330, genomic contig - Aspergillus niger (strain CBS 513.88 / FGSC A1513) - 3 TMS

1.A.101.2.2  Putative Pex11 homologue of 315 aas
Example: Pex11 homologue of Cryptococcus neoformans (Filobasidiella neoformans)
Protein: J9VT71 - Uncharacterized protein - Cryptococcus neoformans var. grubii serotype A (strain H99 / ATCC 208821 / CBS 10515 / FGSC 9487) - 4 TMS

1.A.101.2.3  Uncharacterized protein of 327 aas
Example: UP of Bipolaris oryzae
Protein: W6ZND1 - Uncharacterized protein - Bipolaris oryzae ATCC 44560 - 2 TMS

1.A.101.2.4  Pex11 homologue of 290 aas
Example: Pex11 homologue of Sphaerulina musiva (Poplar stem canker fungus) (Septoria musiva)
Protein: M3CPW6 - Uncharacterized protein - Sphaerulina musiva (strain SO2202) (Poplar stem canker fungus)

1.A.101.2.5  Uncharacterized protein of 188 aas
Example: UP of Aphanomyces astaci
Protein: W4FE70 - Uncharacterized protein - Aphanomyces astaci

1.A.101.3.1  Uncharacterized protein of 317 aas
Example: UP of Wallemia mellicola (Wallemia sebi
Protein: I4Y5I4 - Uncharacterized protein - Wallemia mellicola (strain ATCC MYA-4683 / CBS 633.66)

1.A.101.3.2  Uncharacterized protein of 410 aas
Example: UP of Serpula lacrymans (Dry rot fungus)
Protein: F8NMY0 - Putative uncharacterized protein - Serpula lacrymans var. lacrymans (strain S7.9) (Dry rot fungus) - 1 TMS

1.A.101.3.3  Uncharacterized protein of 334 aas
Example: UP of Rhodosporidium toruloides (Yeast) (Rhodotorula gracilis)
Protein: M7WJZ2 - Uncharacterized protein - Rhodosporidium toruloides (strain NP11) (Yeast) - 2 TMS

1.A.101.3.4  Uncharacterized protein of 228 aas
Example: UP of Mucor circinelloides (Mucormycosis agent) (Calyptromyces circinelloides)
Protein: S2J769 - Uncharacterized protein - Mucor circinelloides f. circinelloides (strain 1006PhL) (Mucormycosis agent)

1.A.101.4.1  Uncharacterized glycosomal protein of 225 aas
Example: UP of Leishmania braziliensis
Protein: A4HN41 - Glycosomal membrane protein - Leishmania braziliensis - 2 TMS

1.A.101.4.2  Uncharacterized protein of 253 aas
Example: UP of Leishmania braziliensis
Protein: A4HN40 - Uncharacterized protein - Leishmania braziliensis - 5 TMS

1.A.101.4.3  Uncharacterized protein of 247 aas
Example: UP of Trypanosoma cruzi
Protein: K2NRY3 - Uncharacterized protein - Trypanosoma cruzi marinkellei - 5 TMS

1.A.101.5.1  Uncharacterized protein of 252 aas
Example: UP of Emiliania huxleyi
Protein: R1EPX1 - Uncharacterized protein - Emiliania huxleyi CCMP1516

1.A.101.5.2  Uncharacterized protein of 252 aas
Example: UP of Saprolegnia diclina
Protein: SDRG_16831 (T0PIV6) - Uncharacterized protein - Saprolegnia diclina VS20

1.A.101.5.3  Uncharacterized protein of 421 aas
Example: UP of Emiliania huxleyi
Protein: R1DEA5 - Uncharacterized protein - Emiliania huxleyi CCMP1516 - 3 TMS

1.A.101.6.1  Pex11 of 240 aas
Example: Pex11 of Tetrahymena thermophila
Protein: TTHERM_00251090 (Q23QS4) - Peroxisomal biogenesis factor 11 - Tetrahymena thermophila (strain SB210) - 4 TMS

1.A.101.6.2  Uncharacterized protein of 289 aas
Example: UP of Paramecium tetraurelia
Protein: GSPATT00029252001 (A0BI49) - Uncharacterized protein - Paramecium tetraurelia - 2 TMS

1.A.101.6.3  Pex11 domain containing protein of 235 aas
Example: Pex11 of Oxytricha trifallax
Protein: J9FEJ4 - PEX11 domain containing protein - Oxytricha trifallax - 5 TMS

1.A.101.6.4  Peroxin Pex11 of 243 aas
Example: Pex11 of Physcomitrella patens (Moss)
Protein: H2ER28 - Peroxin Pex11 - Physcomitrella patens subsp. patens (Moss) - 4 TMS

1.A.101.7.1  Uncharacterized protein of 244 aas
Example: UP of Kazachstania africana (Yeast) (Kluyveromyces africanus)
Protein: H2AZC7 - Uncharacterized protein - Kazachstania africana (strain ATCC 22294 / BCRC 22015 / CBS 2517 / CECT 1963 / NBRC 1671 / NRRL Y-8276) (Yeast) - 2 TMS

1.A.101.7.2  Pex25 of 294 aas
Example: Pex25 of Saccharomyces cerevisiae
Protein: H0H215 - Pex25p - Saccharomyces cerevisiae x Saccharomyces kudriavzevii (strain VIN7) (Yeast)

1.A.101.7.3  Pex27 of 376 aas and 2 predicted TMSs.
Example: Pex27 of Saccharomyces cerevisiae
Protein: PEX27 (Q08580) - Peroxisomal membrane protein PEX27 - Saccharomyces cerevisiae (strain ATCC 204508 / S288c) (Baker's yeast) - 2 TMS - Peroxisome membrane / Peripheral membrane protein

1.A.101.8.1  Uncharacterized protein of 206 aas
Example: UP of Thalassiosira oceanica (Marine diatom)
Protein: K0R8W1 - Uncharacterized protein - Thalassiosira oceanica (Marine diatom) - 2 TMS

1.A.101.8.2  Uncharacterized protein of 360 aas
Example: UP of Phaeodactylum tricornutum
Protein: PHATR_44128 (B5Y5F5) - Predicted protein - Phaeodactylum tricornutum (strain CCAP 1055/1) - 2 TMS

1.A.101.8.3  Uncharacterized protein of 252 aas
Example: UP of Pythium ultimum
Protein: K3W8G5 - Uncharacterized protein - Pythium ultimum DAOM BR144 - 3 TMS